1-Formyl-2-indanone (cpd04861) in ModelSEED biochemistry

formula C10H7O2, charge -1, mass 160.0; SMILES O=C[C-]1C(=O)Cc2ccccc21; InChIKey HPKVURVXAVMCOY-UHFFFAOYSA-N

Synonyms: 1-Formal-2-indanone

KEGG C07726; MetaCyc 1F2INDANONE

Formed in:
- H2O + 2-Hydroxy-4-(2-oxo-1,3-dihydro-2H-inden-1-ylidene)but-2-enoic acid => Pyruvate + H+ + 1-Formyl-2-indanone (rxn03833)
- O2 + 2 2-Indanone => 2 CO2 + 2 1-Formyl-2-indanone (rxn03834)
Consumed in:
- H2O + 1-Formyl-2-indanone <=> CO2 + 2 H+ + 2-Indanone + 2 e- (rxn11658)